Automatic matches of the figure's words to Homo sapiens gene names (unchecked): ALOX12, PTGFR, ALOX15, GGT1

Caption: Effect of Withania extracts in two doses on the eicosanoid signaling pathway. The details are the legends of Figure 5 [67]
Paper: Adaptogens in Long-Lasting Brain Fatigue: An Insight from Systems Biology and Network Pharmacology. Alexander Panossian, et al. Pharmaceuticals (Basel). 2025 Feb;18(2). PMC12128733, F14
Pathway figure: Effect of Withania extracts in two doses on the eicosanoid signaling pathway
